Nanotubes, Carbon (part 1 of 7)
Mus musculus, Comparative Toxicogenomics Database, MeSH D037742

Nanotubes, Carbon results in increased expression of mRNA:
- Aaas, Aadac, Aars1, Aasdhppt, Abca4, Abcb1b, Abce1, Abcf2, Abhd11, Abhd2, Abhd5, Abitram, Abracl, Abtb2, Acad9, Acap3, Acat2, Soat2, Acat3, Acbd3, Acer3, Ackr1, Ackr2, Ccr9, Acod1, Acot10, Acot9, Acp1, Acp2, Acp5, Acsl4, Acsl6, Acta1, Acta2, Actg1, Actn1, Actr1b, Actr3, Acy1, Ada, Adam8, Adam9, Adamts14, Adamts17, Adamts2, Adamts4, Adamts9, Adap1, Adar, Adcy3, Adgra2, Adgrd1, Adgre1, Adgrg3, Adgrg5, Adgrl4, Adh6a, Ado, Adora1, Adora2a, Adora2b, Adora3, Adpgk, Adsl, Adss1, Aen, Aff3, Afg3l1, Afp, Agfg1, Agpat2, Agpat3, Agpat5, Ahcy, Ahcyl2, Ahsg, Aida, Aimp2, Ajap1, Ajuba, Ak2, Akr1b8, Akr1c19, Akt1s1, Aldh18a1, Aldh1a3, Aldh1b1, Aldh1l2, Aldh5a1, Alg13, Alg3, Alg5, Alg8, Alkal1, Alox5ap, Alpl, Alyref, Ambp, Amd2, Amigo2, Amigo3, Ammecr1, Amn, Amotl2, Ampd2, Ampd3, Anapc15, Anapc16, Angptl4, Ankfy1, Ankrd1, Ankrd13c, Ankrd22, Ankrd28, Ankrd29, Ankrd34a, Ankrd37, Ankrd49, Ankrd52, Anln, Anp32e, Anxa1, Anxa2, Anxa3, Aoah, Ap1s3, Ap2m1, Ap3s1, Apex1, Hap1, Aph1a, Aplf, Apobec1, Apobec3, Apoc2, Apod, Apol7b, Apol9a, Apol9b, Apoo, Aqp2, Aqp3, Areg, Arf4, Arfgap1, Arfgef2, Arfgef3, Arg1, Arg2, Arhgap11a, Arhgap30, Arhgap40, Arhgap8 (PMID 25554681)
- Arhgef15, Arhgef18, Arid3a, Arid5a, Arl1, Arl11, Arl6ip5, Armc6, Armcx2, Armcx3, Armcx4, Arpc1b, Arpc3, Arpc4, Arrb2, Arrdc4, Arsi, Artn, Asah1, Asap3, Asb4, Asb7, Ascc3, Asf1b, Asns, Asprv1, Ass1, Atad3a, Atad5, Atf3, Atf4, Atg3, Atg4b, Atic, Atoh8, Atp1a1, Atp1a3, Atp2a1, Atp5mc3, Atp5po, Atp6v0a4, Atp6v0c, Atp6v1h, Atp8b1, Aurka, Avpr1a, Awat1, Azin1, B3galt6, B3gnt3, B3gnt5, B4galt1, B4galt2, B4galt5, Baalc, Baiap2, Bak1, Banf1, Bard1, Basp1, Batf, Batf2, Batf3, Bax, Baz1a, Bcat1, Bcl10, Bcl11a, Bcl2a1c, Bcl2a1d, Bcl2l1, Bcl2l14, Bcl2l15, Bcl3, Bcl6b, Bcs1l, Bdkrb1, Bdkrb2, Bean1, Becn1, Bex3, Bex6, Bgn, Bhlha15, Bhlhe40, Birc3, Blmh, Bmal1, Bmp1, Bmp2k, Bmp8a, Bmper, Bola2, Bop1, Brinp1, Brip1, Bscl2, Bst1, Btbd1, Btbd17, Btf3, Bub1b, Bysl, Bzw1, Bzw2, C1qa, C1qb, C1qbp, C1qc, C1qtnf5, C1qtnf6, C1ra, C1rb, C3ar1, C4b, C5ar1, C6, Cacfd1, Cacul1, Cacybp, Calca, Cald1, Calhm6, Calr, Calu, Camk2d, Camk2n2, Camp, Capn2, Capn6, Capza1, Capzb, Ca13, Carhsp1, Carm1, Cars1, Casp1, Casp3, Casp4, Casp7, Casp8, Cass4, Cast, Cav3, Cavin3, Cbl, Ccdc122, Ccdc184, Ccdc25, Ccdc51 (PMID 25554681)
- Ccdc68, Ccdc71l, Ccdc80, Ccdc86, Ccdc93, Cck, Ccl11, Ccl12, Ccl17, Ccl19, Ccl24, Ccl3, Ccl4, Ccl7, Ccl8, Ccl9, Ccm2l, Ccn4, Ccnb2, Ccnd1, Ccne1, Ccnf, Ccnj, Ccnjl, Ccny, Ccnyl1, Ccr1l1, Ccr2, Ccr5, Cct2, Cct3, Cct4, Cct5, Cct6a, Cct7, Cct8, Cd109, Cd14, Cd151, Cd164l2, Cd177, Cd200r1, Cd200r2, Cd200r4, Cd209d, Cd209e, Cd248, Cd274, Cd276, Cd300c, Cd300lb, Cd300ld, Cd300lf, Cd302, Cd320, Cd33, Cd37, Cd40, Cd44, Cd47, Cd52, Cd53, Cd63, Cd68, Cd69, Cd80, Cd84, Cd86, Cd8a, Cda, Cdc20, Cdc25a, Cdc25c, Cdc42ep4, Cdc42se1, Cdc45, Cdc6, Cdc73, Cdca2, Cdca3, Cdca4, Cdh3, Cdk2, Cdk2ap1, Cdk4, Cdk7, Cdkl5, Cdkn1a, Xtbd1, Cdkn2b, Cdkn3, Cdr2, Cds2, Cdt1, Cdv3, Ceacam10, Cebpb, Cebpd, Cebpe, Cebpg, Celf1, Celsr3, Cenpk, Cenpl, Cenpm, Cenpn, Cenps, Cenpt, Cenpu, Cenpw, Cep55, Cep76, Cers3, Cers6, Cfb, Cfi, Cfl1, Cfl2, Cflar, Cgas, Cgn, Cgref1, Ch25h, Chac2, Chaf1a, Chaf1b, Chchd4, Chil4, Chid1, Chl1, Chmp4b, Chmp6, Chn1, Chrna7, Chrnb1, Chst11, Chsy3, Chtf18, Cibar1, Cideb, Cilk1, Cinp, Cisd2, Cisd3, Cish, Ckap2, Ckap2l, Ckap4, Ckb, Cklf (PMID 25554681)
- Cks1b, Cks1brt, Cks2, Clca2, Clcn5, Clcnkb, Cldn2, Cldn4, Clec10a, Clec11a, Clec4a1, Clec4a3, Clec4b1, Clec4d, Clec4e, Clec7a, Clhc1, Clip4, Clmp, Cln5, Clns1a, Clock, Clpb, Clptm1l, Cltb, Cltc, Clu, Cluh, Cmpk1, Cmpk2, Cmtm2a, Cmtm4, Cmtr1, Cmtr2, Cndp2, Cnga2, Cngb3, Cnnm4, Cnot9, Cntfr, Coa5, Coa7, Col18a1, Col4a1, Col4a2, Col4a3, Col5a1, Col5a2, Col6a2, Cope, Cops3, Coq7, Coro2a, Cotl1, Cox18, Cox19, Cox5a, Cp, Cpne2, Cpne8, Cptp, Cpxm1, Cpz, Crb3, Crct1, Creb3l1, Creg1, Creld2, Crem, Crlf2, Crtam, Crygn, Cse1l, Csf1, Csf2, Csf2rb, Csf2rb2, Csf3, Csl, Csprs, Cst7, Cstb, Cstf3, Cth, Ctps1, Ctsb, Ctsc, Ctsd, Ctse, Ctsh, Ctsk, Ctsl, Ctss, Ctsz, Cttn, Cttnbp2nl, Cul2, Cxcl1, Cxcl10, Cxcl12, Cxcl13, Cxcl16, Cxcl2, Cxcl3, Cxcl5, Cxcl9, Cxcr1, Cxcr2, Ackr3, Cyb5b, Cyba, Cyc1, Cycs, Cyp1b1, Cyp2d10, Cyp2d12, Cyp2d22, Cyp3a13, Cyp4a10, Cyp4a14, Cyp4f18, Cyp51, Cyp7b1, Cysltr1, Cystm1, Cyth4, D2Ertd295e, Dach1, Dapk3, Dapp1, Daxx, Dbf4, Dbn1, Dcaf7, Dcakd, Dck, Dclk1, Dcp2, Dcstamp, Dctd, Dctpp1, Dcun1d5, Dda1, Slc19a2, Ddah1, Ddhd1, Ddn, Ddx19a, Ddx21, Ddx39a, Ddx39b (PMID 25554681)
- Ddx60, Dennd2d, Dennd3, Denr, Depdc1a, Dera, Derl1, Derl2, Derl3, Des, Desi1, Desi2, Dgcr2, Dgcr8, Dgkh, Dhh, Dhrs1, Dhrs4, Dhrs9, Dhx15, Dhx58, Diaph3, Dimt1, Dio2, Dis3, Disp2, Dkc1, Dld, Dmbt1, Dnaaf10, Dnajb1, Dnajb11, Dnajc11, Dnajc19, Dnajc24, Dnajc25, Dnmt3l, Dnpep, Dnph1, Doc2b, Dok2, Dok7, Donson, Dpep2, Dph1, Dph2, Dph5, Dpp9, Dpy19l3, Dpysl3, Dram2, Dscc1, Dsn1, Dspp, Dtx3l, Dtx4, Dtymk, Dus2, Dus4l, Dusp22, Dusp6, Dut, Dym, Dynll2, Dysf, E2f3, E2f6, E2f7, Eaf2, Ear6, Ebi3, Ebna1bp2, Ece2, Ecm1, Ect2, Eda, Edem1, Eef1akmt1, Eef1e1, Eef1g, Eepd1, Efemp2, Efhd1, Efhd2, Efna5, Efr3b, Efs, Eftud2, Egfr, Egln3, Egr2, Egr4, Ehd1, Ehd2, Ehd3, Ehf, Ehhadh, Lbp, Eif1, Eif1a, Eif1ax, Eif2ak2, Eif2b1, Eif2b3, Eif2b5, Eif2s1, Eif2s2, Eif2s3x, Eif3a, Eif3b, Eif3i, Eif4a1, Eif4a3, Eif4e, Eif4e2, Eif4ebp1, Eif4h, Eif5a, Eif5a2, Eif6, Eipr1, Elf3, Ell2, Eln, Elob, Eloc, Elovl1, Elovl6, Elovl7, Elp5, Emc8, Emd, Eme1, Emg1, Emilin1, Emilin2, Emp1, Emp3, Enc1, Eno1b, Entpd1, Entrep1, Epha2, Eps8l2, Epsti1, Ercc1, Ercc6l, Ereg, Erfe, Ergic1, Ergic2 (PMID 25554681)
- Erh, Eri2, Erp29, Esco2, Esd, Espl1, Esrp2, Etf1, Etv4, Etv6, Eva1a, Evi2a, Exo1, Exosc1, Exosc3, Exosc6, Exosc8, Ext1, Ezh2, F13a1, F2r, F7, Fabp12, Fabp4, Fabp7, Fads3, Fam110b, Fam110c, Fam111a, Fam20c, Mims1, Mims2, Fam25a, Fam3b, Fam78b, Sack1d, Sack1h, Fam98a, Fanci, Farp1, Farsb, Fastkd3, Fastkd5, Fbl, Fbln2, Fbn1, Fbp1, Fbp2, Fbxl5, Fbxo15, Fbxo27, Fbxo42, Fbxw10, Fbxw17, Fbxw2, Fcer1g, Fcgr1, Fcgr2b, Fcgr3, Fcgr4, Fcna, Fdft1, Fdps, Fdx1, Fen1, Fer, Fermt2, Fetub, Fgb, Fgd3, Fgf2, Fgf23, Fgg, Fgl1, Fgl2, Fgr, Fitm2, Fjx1, Fkbp10, Fkbp11, Fkbp14, Fkbp1b, Fkbp2, Fkbp5, Flna, Flnb, Flnc, Flrt3, Fndc3b, Fndc4, Fntb, Folr2, Fos, Fosl1, Fosl2, Foxm1, Foxn2, Foxo3, Foxq1, Foxs1, Fpr2, Frmd5, Fscn1, Fst, Fstl1, Fstl3, Fth1, Ftl2-ps, Ftsj1, Ftsj3, Fubp1, Fuom, Furin, Fut4, Fxn, Fxyd4, Fxyd5, Fyb1, Fzd1, G2e3, G3bp1, G6pd2, G6pdx, Gadd45g, Gale, Galnt1, Galnt16, Galnt3, Gapdh, Gar1, Gars1, Gart, Gas2l3, Gas7, Gask1b, Gata1, Gatad1, Gatad2a, Gatc, Gba1, Gc, Gbp10, Gbp2, Gch1, Gclc, Gcnt1, Gcsh, Gda, Slc25a16, Gdap10, Gdap2, Gdf15 (PMID 25554681)
- Gdf3, Gdpd2, Gem, Gemin6, Gen1, Get4, Gfpt2, Gfus, Ggct, Ggt5, Ghitm, Gins1, Gins2, Git1, Gja1, Gjb1, Gjb2, Gjb3, Gjb4, Gjb6, Gk, Gldc, Gli3, Glipr1, Glipr2, Glod5, Glrx, Glrx2, Glrx3, Gmds, Gmppb, Gmpr2, Gmps, Gna13, Gnai1, Gnai3, Gnb1, Gng12, Gnl3, Gnpda1, Gnpnat1, Gnptab, Golm1, Golt1b, Gorasp2, Gosr2, Gp1ba, Gpaa1, Gpatch4, Gpc1, Gpnmb, Gpr137b-ps, Gpr141, Gpr160, Gpr162, Gpr171, Gpr176, Gpr183, Gpr35, Gpr4, Gpr65, Gpr68, Gpr84, Gpr88, Gpx7, Grin2c, Grina, Grk5, Grn, Grpel1, Grpr, Grwd1, Gsdme, Gspt1, Gsr, Gstm5, Gtf2e2, Gtf2f2, Gtse1, Gusb, Gyg1, Gzmc, Gzmk, H13, H1f1, H2ac10, H2ac12, H2ac15, H2ac19, H2ac20, H2ac23, H2ax, H2az1, H2bc18, H2-T13, H2-DMb2, H2-M11, H2-Q10, H2-T10, H2-T22, H3c1, H3c14, H3c15, H3c7, H3c8, H4c9, Hacd1, Hacd2, Hars1, Has1, Has2, Haspin, Hat1, Haus3, Haus4, Haus6, Haus7, Haus8, Havcr2, Hbegf, Hcar2, Hcls1, Hdac6, Hdlbp, Heatr1, Hells, Helz2, Herc6, Hexim1, Heyl, Hgfac, Hgh1, Hic1, Hif1a, Hikeshi, Hipk2, Hipk3, Hivep3, Hk1, Hk2, Hk3, Hkdc1, Hmbs, Hmga1, Hmgcr, Hmgcs1, Hmgn2, Hmox1, Hnrnpab, Hnrnpll (PMID 25554681)
- Hook3, Hoxb2, Hoxb7, Hpcal1, Hpdl, Hpgds, Hpse, Hpx, Hras, Hrct1, Hs3st3a1, Hsd17b12, Hsd17b7, Hsh2d, Hsp90aa1, Hspa13, Hspa1a, Hspa4, Hspa5, Hspa8, Hspa9, Hspb1, Hspb7, Hspb8, Hspd1, Hspe1, Htr2a, Htr7, Htt, Hyal1, Hyls1, Iah1, Iars1, Iba57, Ibtk, Ica1, Idh3a, Idi1, Ier3, Ier5, Ier5l, Ifi204, Ifi27l2b, Ifi30, Ifi35, Ifih1, Ifit1, Ifit2, Ifit3, Ifitm10, Ifitm2, Ifitm3, Ifitm6, Ifng, Ifrd1, Igf1, Igf2bp2, Igfbp4, Igha, Ighg, Igh-V, Ighv1-47, Ighv1-54, Ighv3-5, Igh-V7183, Igh-VJ558, Igh-VX24, Igk, Igkv10-96, Igkv13-84, Igkv16-104, Igkv2-137, Igkv4-53, Igkv4-86, Igkv4-91, Igkv5-43, Igkv8-30, Igkv9-120, Igkv9-124, Igsf5, Igsf6, Iigp1, Ikbip, Ikzf4, Il11, Il12b, Il12rb1, Il13ra1, Il13ra2, Il17ra, Il18bp, Il18r1, Il18rap, Il1a, Il1r1, Il1r2, Il1rn, Il21r, Il2ra, Il2rg, Il36g, Il4i1, Il4ra, Il6st, Il7r, Ilf3, Immt, Imp4, Impdh2, Incenp, Inf2, Inhba, Inhbb, Ino80c, Inpp5b, Insl6, Insyn2a, Ints5, Ints7, Ip6k3, Ipo4, Ipo5, Ipo9, Irak2, Irak3, Irf4, Irf5, Irf7, Irf9, Irgm1, Isg15, Isg20, Isoc1, Isyna1, Itga3, Itga5, Itga7, Itgam, Itgav, Itgb1bp1, Itgb2, Itgb3, Itgb6, Itih1, Itih3, Itln1, Itm2a, Itpa, Itpkc, Jade2 (PMID 25554681)
- Jagn1, Jak3, Jaml, Jmjd4, Jmjd6, Jpt1, Jpt2, Jsrp1, Junb, Kalrn, Kat14, Kat2b, Kazn, Kbtbd6, Kcne4, Kcng1, Kcnip3, Kcnj10, Kcnj12, Kcnj8, Kcnk1, Kcnk13, Kcnn4, Kctd10, Kctd11, Kctd12, Kctd17, Kctd20, Kctd9, Kdelr2, Kdelr3, Kdsr, Khdrbs3, Kif11, Kif15, Kif20b, Mpp1, Kif22, Kif2c, Kif4, Kifc5b, Kirrel1, Klf13, Klhdc2, Klhl13, Klhl2, Klhl25, Klhl6, Klk13, Klk1b26, Kmt5a, Kng1, Kng2, Knl1, Kntc1, Kpna1, Kpna2, Kpna3, Kpna4, Kpnb1, Krt10, Krt13, Krt18, Krt19, Krt42, Krt7, Krt8, Krt80, Krt81, Krt85, Krtap11-1, Krtcap2, Kti12, Kynu, Lacc1, Lactb, Lair1, Lama1, Lamc2, Lamc3, Lamp2, Lap3, Larp1b, Larp4, Lat2, Slc7a8, Lclat1, Lcn2, Ldha, Ldlr, Leng1, Leo1, Lgals1, Lgals3, Lgals3bp, Lgals9, Lgalsl, Lgi2, Lgmn, Lhfpl2, Lhfpl6, Lhx2, Lhx9, Lif, Lig1, Lilra6, Pirb, Lilrb4a, Lilrb4b, Limk1, Lin9, Lipe, Liph, Litaf, Lix1l, Llgl2, Lman1, Lman2, Lmcd1, Lmna, Lmnb1, Lnpep, Lonrf3, Lox, Loxl1, Loxl2, Loxl4, Lpcat3, Lpl, Lpp, Lpxn, Lrcol1, Lrfn4, Lrg1, Lrp12, Lrp8, Lrr1, Lrrc25, Lrrc4, Lrrc59, Lrrc8a, Lrrc8c, Lrrk2, Lsm1, Lsm11, Lsm12, Lsm5, Lss, Lst1, Ltb4r1, Ltf, Ltv1 (PMID 25554681)
- Ly6a, Ly6c1, Ly6f, Ly6g, Ly6i, Ly9, Ly96, Lypd5, Lypla1, Lyset, Lzic, M1ap, Mab21l3, Mad2l1, Mad2l2, Mafb, Maff, Magohb, Mak16, Mal, Malt1, Man2a1, Manf, Map2k1, Map2k3os, Map3k8, Map6, Mapk11, Mapk13, Mapk1ip1l, Marchf5, Marcks, Marcksl1, Marco, Mark1, Mark4, Mars1, Marveld3, Mast2, Mastl, Mat1a, Matk, Matn2, Mbd1, Mbd2, Mbd3, Mboat1, Mcam, Mcl1, Mcm10, Mcm2, Mcm3, Mcm4, Mcm5, Mcm6, Mcm7, Mcoln2, Mctp1, Mctp2, Mcts2, Mcub, Mcur1, Mdfi, Mdga1, Mdh2, Mdk, Mdn1, Mecr, Med10, Med27, Med29, Med7, Med9, Mefv, Mest, Metap1, Metap2, Metrnl, Mettl1, Mettl4, Mettl9, Mex3a, Mex3c, Mfsd11, Mfsd12, Mfsd2a, Mgat2, Mgat4a, Mgp, Mgst3, Micall1, Micall2, Mif, Mif4gd, Mindy3, Minpp1, Mirg, Mis12, Mis18bp1, Mitd1, Mkln1, Mkrn1, Mlec, Mlkl, Mllt11, Mlph, Mlx, Mmab, Mmachc, Mmp10, Mmp12, Mmp13, Mmp14, Mmp19, Mmp2, Mmp3, Mmp9, Mmrn1, Ifi211, Moap1, Mob3a, Mob4, Mocs1, Mogs, Morc1, Morc3, Morf4l2, Mpeg1, Mphosph10, Mpi, Mpv17l2, Mpzl2, Mrap, Mre11a, Mreg, Mrgpra2a, Mrgpra2b, Mrgpra6, Mrpl12, Mrpl15, Mrpl16, Mrpl17, Mrpl19, Mrpl20, Mrpl22, Mrpl28, Mrpl3, Mrpl32, Mrpl33, Mrpl40 (PMID 25554681)
- Mrpl42, Mrpl46, Mrpl49, Mrpl50, Mrpl51, Mrpl52, Mrps11, Mrps18b, Mrps22, Mrps23, Mrps25, Kdg4, Mrps5, Mrps7, Mrs2, Mrto4, Ms4a14, Ms4a4d, Ms4a6b, Ms4a6c, Ms4a6d, Ms4a7, Ms4a8a, Msantd3, Mslnl, Msr1, Mst1r, Mt1, Mt2, Mtch2, Mthfd1, Mthfd2, Mthfr, Mthfsl, Mtmr10, Mtmr11, Mtor, Muc4, Mucl3, Mvd, Mvp, Mx1, Mx2, Mxd1, Mxd3, Myadm, Mybbp1a, Mybl2, Mybpc1, Mybpc2, Myc, Mycn, Mydgf, Myef2, Myl12a, Myl2, Mymk, Myo19, Myo1c, Nmi, Myo1f, Myo1g, Myo3b, Myocd, Myom1, Naa15, Naa25, Naa50, Nadk, Naip2, Nampt, Nans, Napsa, Nars1, Nasp, Nat2, Ncapg2, Ncaph, Ncbp1, Ncf1, Ncf2, Ncf4, Nckap1l, Nucleolin, Ncoa7, Ndc1, Ndc80, Nde1, Ndel1, Ndnf, Ndrg1, Ndrg4, Ndufa11, Ndufa12, Ndufab1, Ndufaf2, Ndufaf4, Ndufb2, Ndufb6, Nectin2, Neil3, Nek6, Nemp1, Neurl3, Nfe2, Nfil3, Nfkb2, Nfkbib, Nfkbid, Nfkbie, Nfkbiz, Ngp, Nhlh1, Nhlrc1, Nhp2, Nid1, Nid2, Nif3l1, Nifk, Ninj1, Ninj2, Nip7, Nipa2, Nipal2, Nipsnap3b, Nkd1, Nkrf, Nle1, Nmb, Nmd3, Nme1, Nme2, Nme6, Nmral1, Nmt1, Nmt2, Nmur2, Nnat, Nnmt, Noa1, Nob1, Noc2l, Noc4l, Noct, Nod2, Nol12, Nolc1, Nop14, Nop16, Nop2, Nop56 (PMID 25554681)
- Nop58, Nos3, Noxo1, Npc1, Npc2, Npl, Npm1, Npy, Nqo2, Nras, Nrcam, Nrg1, Nrip3, Nrm, Nrros, Nsd2, Nsdhl, Nsf, Nsg2, Nsl1, Nsmce2, Nsun2, Nsun5, Nt5c2, Nt5c3, Nt5dc2, Ntf3, Ntrk2, Ntsr2, Nubp1, Nubp2, Nudcd1, Nudcd2, Nudt1, Nudt2, Nudt21, Nudt22, Nudt8, Nuf2, Nup160, Nup205, Nup35, Nup37, Nup43, Nup50, Nup54, Nup62, Nupr1, Nus1, Nutf2, Nxn, Nxpe5, Nxph3, Nxt1, Oaf, Oas1c, Oas1e, Oas1f, Oas2, Oas3, Oasl2, Ocln, Ocstamp, Odc1, Ogdh, Ogfr, Oip5, Ola1, Olfml2b, Olfml3, Olr1, Or2ad1, Or4a79, Or8b53, Orai1, Orc2, Orm1, Orm2, Orm3, Osm, Osmr, Osr1, Ostc, Otud3, Otulinl, Oxsr1, P2ry13, P2ry2, P2ry6, P3h1, P4ha2, P4ha3, P4hb, Pa2g4, Pabir1, Pabpc1l, Pabpc4, Pafah1b1, Pafah1b2, Paip2b, Pak3, Pak6, Pals2, Panx1, Pappa, Pappa2, Papss2, Paqr8, Parl, Parm1, Parp10, Parp11, Parp12, Parp14, Parp16, Parp3, Parp9, Parpbp, Parva, Pask, Pbdc1, Pbld2, Pbp2, Pcbp1, Pcbp2, Pcdh7, Pcdhb17, Pcgf5, Pcna, Pcsk5, Pcx, Pdap1, Pdcd1, Pdcd1lg2, Pdcd6ip, Pde10a, Pde12, Pde1a, Pde2a, Pde4b, Pde5a, Pde9a, Pdia3, Pdia4, Pdia6, Pdk3, Pdlim2, Pdlim7, Pdpn, Pdss1 (PMID 25554681)
- Pdyn, Peds1, Pelp1, Pemt, Penk, Pes1, Pfas, Pfdn4, Pfdn6, Pfn1, Pgam1, Pgd, Pgf, Pgk1, Pgm1, Pgm2, Pgm3, Phb2, Pheta2, Phf11a, Phf11b, Phf11c, Phf11d, Phf19, Phf23, Phgr1, Phlda1, Phlda3, Phospho2, Phox2a, Pi15, Pias2, Picalm, Pigf, Pigt, Pik3r5, Pilra, Pilrb1, Pilrb2, Pim1, Pimreg, Pip5k1a, Pira11, Pira2, Pira6, Pira7, Pithd1, Pitpna, Pitpnb, Piwil4, Pkm, Pla1a, Pla2g7, Plaa, Plac8, Plat, Plau, Plaur, Plcxd1, Plcxd2, Pld3, Pld4, Plek, Plekha4, Plekha8, Plekhb2, Plekho2, Plin2, Plk1, Plk3, Plk4, Plod1, Plod3, Plp2, Plpp1, Plpp2, Plpp5, Plppr3, Plscr3, Pmf1, Pml, Pmvk, Pno1, Pnp, Pnp2, Pnpla2, Pnpt1, Poc1a, Podxl, Pofut2, Poglut2, Pola1, Pold2, Pole, Pole2, Pole3, Pole4, Polr1a, Polr1b, Rpa2, Polr1e, Polr1g, Polr2d, Polr2h, Polr2l, Polr3d, Polr3h, Pomp, Pop1, Pop4, Pop7, Popdc3, Ppa1, Ppan, Ppfia4, Ppid, Ppih, Ppil3, Ppm1h, Ppm1j, Ppp1r13l, Ppp1r14b, Ppp1r14d, Ppp1r2, Ppp1r21, Ppp1r3d, Ppp2r5c, Pprc1, Ppy, Praf2, Pram1, Prdx3, Prdx4, Prdx5, Prelid1, Prelid3b, Prg2, Prg4, Prim1, Prim2, Prkab1, Prkag3, Prkar1a, Prkar2a, Prkcd, Prkch, Prl2c1, Prm1, Prmt1, Prmt3, Prmt7 (PMID 25554681)
- Prmt8, Procr, Prok2, Proz, Prpf6, Prr11, Prr15l, Prrg3, Prrx1, Prrx2, Prss22, Psap, Psapl1, Psat1, Psca, Psen1, Psma4, Psma5, Psma6, Psmb1, Psmb2, Psmb4, Psmb5, Psmb7, Psmb8, Psmc3ip, Psmc4, Psmd10, Psmd11, Psmd12, Psmd14, Psmd6, Psmd7, Psmd8, Psme1, Psme2, Psmf1, Psmg1, Psph, Pstpip1, Ptafr, Ptbp1, Ptger2, Ptger3, Ptger4, Ptges, Ptges2, Ptges3l, Ptgir, Ptgs1, Ptgs2, Pth1r, Ptp4a1, Ptpn1, Ptpn11, Ptpn14, Ptpn2, Ptpn6, Ptpro, Ptprr, Ptrh1, Pttg1ip, Ptx3, Pum3, Purb, Pus1, Pus7, Pus7l, Pusl1, Pvr, Pwp1, Pwp2, Pxdc1, Pycard, Pycr1, Pycr3, Ifi209, Qki, Qpctl, Rab10, Rab11a, Rab13, Rab1a, Rab20, Rab23, Rab27a, Rab27b, Rab29, Rab32, Rab35, Rab3b, Rab3c, Rab3gap2, Rab3il1, Rab4b, Rab5c, Rabepk, Rabggtb, Rabif, Rac1, Rac2, Rad18, Rad23b, Rad51, Rad51ap1, Rad54l, Raet1e, Rai2, Ran, Ranbp1, Rangap1, Rangrf, Rap2b, Rars1, Rasa4, Rasd1, Rasgrp2, Rasl10b, Rasl11a, Rasl2-9, Rassf1, Rbbp4, Rbl1, Rbm14, Rbm3, Rbm43, Rbmxl1, Rbpms2, Rcan1, Rcc1, Rcc2, Rcl1, Rdh11, Recql4, Reep3, Relb, Retnlb, Retnlg, Retreg1, Rexo2, Rfc3, Rfc4, Rfc5, Rflnb, Rgs1, Rgs16, Rgs19, Rgs4, Rgs5, Rhbdf2 (PMID 25554681)
- Rheb, Rhoc, Rhod, Rhof, Rhou, Rigi, Rilp, Rilpl1, Rilpl2, Rin1, Rin3, Riok3, Ripk1, Ripk3, Rnaseh2a, Rnaset2a, Rnd1, Rnf11, Rnf114, Rnf121, Rnf135, Rnf144a, Rnf144b, Rnf149, Rnf19b, Rnf213, Rnf26, Rnf31, Rnh1, Rnps1, Ror2, Rpf2, Rpl13a, Rpl17, Rpl30, Rpl39, Rpl7a, Rpl7l1, Rplp0, Rpp30, Rpp38, Rpp40, Rps19bp1, Rps2, Rps27l, Rps6ka3, Rps8, Rpsa, Rpusd1, Rrad, Rraga, Rragc, Rras2, Rrbp1, Rrm1, Rrn3, Rrp12, Rrp15, Rrp8, Rrp9, Rrs1, Rsad2, Rsl1d1, Rsl24d1, Rspo3, Rtca, Rtn3, Rtn4, Rtp4, Runx1, Runx2os1, Runx3, Rwdd2b, Rwdd4a, Rxylt1, S100a10, S100a11, S100a14, S100a6, S100a8, S100a9, S1pr2, S1pr3, Saa1, Saa2, Saa3, Saa4, Saal1, Sac3d1, Sae1, Samd9l, Samm50, Samsn1, Sap30, Sar1a, Sardh, Sash3, Sbno1, Sbno2, Sc5d, Scamp4, Scarb2, Scfd1, Scfd2, Scimp, Scin, Scpep1, Scrg1, Sct, Sdc1, Sdc3, Sdc4, Sdcbp, Sdcbp2, Sdf2l1, Sdhb, Sec11a, Sec11c, Sec13, Sec22b, Sec23a, Sec24a, Sec24d, Sec31a, Sec61a1, Sec61b, Sec61g, Seh1l, Sele, Sell, Selp, Selplg, Sema4a, Sema4d, Sema5a, Sema6b, Sema7a, Senp1, Septin11, Sergef, Serinc2, Serinc3, Serp1, Serpina10, Serpina1a, Serpina1c, Serpina3c, Serpina3f, Serpina3g, Serpina3h (PMID 25554681)
- Serpina3k, Serpina3m, Serpina3n, Serpinb2, Serpinb5, Serpinb6b, Serpind1, Serpine1, Serpine2, Sertad1, Set, Setdb2, Setmar, Sfn, Sfpq, Sfrp1, Sfrp4, Sfxn1, Sfxn5, Sgf29, Sgk1, Sgk2, Sgms2, SGO2, Sgpl1, Sgpp2, Sh2b2, Sh2d5, Sh3bgrl3, Sh3bp2, Sh3pxd2b, Shisa4, Shisa5, Shmt1, Shmt2, Shq1, Shroom2, Siah1a, Siglec1, Sigmar1, Sike1, Sirpb1a, Sirpb1b, Siva1, Ska3, Skp2, Sla, Slamf6, Slamf7, Slamf8, Slbp, Slc10a3, Slc10a6, Slc11a1, Slc13a2, Slc15a2, Slc15a3, Slc16a3, Slc16a6, Slc19a1, Slc20a1, Slc20a2, Slc23a3, Slc24a4, Slc25a13, Slc25a20, Slc25a22, Slc25a25, Slc25a29, Slc25a34, Slc25a5, Slc26a4, Slc26a9, Slc28a2, Slc28a3, Slc29a3, Slc2a1, Slc2a10, Slc2a6, Slc30a6, Slc30a7, Slc31a2, Slc35a4, Slc35b1, Slc35b4, Slc35f6, Slc35g1, Slc37a2, Slc38a2, Slc39a1, Slc39a10, Slc39a14, Slc39a8, Slc3a2, Slc40a1, Slc41a2, Slc44a1, Slc45a3, Slc49a3, Slc52a2, Slc52a3, Slc5a1, Slc66a1, Slc6a14, Slc6a8, Slc7a1, Slc7a11, Slc7a5, Slc7a6, Slc9b2, Slco1a5, Slco4a1, Slfn1, Slfn10, Slfn2, Slfn3, Slfn4, Slfn8, Slfn9, Slk, Slpi, Slx4ip, Smad1, Smad5, Smad7, Smarca4, Smarcd3, Smc2, Smchd1, Smco4, Smim3, Smim7, Smox, Smtnl2, Smyd2, Smyd5, Snai1, Snapc1, Snapc3, Snd1, Snhg1, Snhg3, Snhg5, Snhg6, Snord123, Snrnp35, Snrpa1, Snrpd1, Snu13, Snx20 (PMID 25554681)
- Snx4, Snx7, Socs1, Socs3, Sod2, Sorbs3, Sorcs2, Sox17, Sox7, Sox9, Sp100, Sp5, Spart, Spast, Spc24, Spcs3, Speer4d, Speer5-ps1, Speg, Spi1, Spic, Spin1, Spin4, Spon1, Spon2, Sppl2a, Spred1, Sprr1a, Sprr2a2, Spry4, Spryd4, Spsb1, Sqle, Sqstm1, Sra1, Srebf2, Srgn, Srm, Srp19, Srp72, Srp9, Srpra, Srprb, Srsf1, Srsf2, Srsf3, Srsf6, Srsf7, Srxn1, Ssr2, Ssr3, Ssr4, St13, St3gal1, St6galnac4, St6galnac5, St7l, St8sia6, Stac2, Stard4, Stard5, Stat2, Stat3, Stc2, Steap1, Steap2, Steap4, Stfa1, Stfa2, Stfa2l1, Stfa3, Stil, Sting1, Stip1, Stk38l, Stk39, Stmn1, Stoml2, Strap, Stt3a, Stx11, Stx18, Stx3, Sumo3, Suox, Supv3l1, Surf4, Surf6, Svep1, Syce2, Syncrip, Syngr1, Synpo, Sys1, Syt8, Tacc1, Tacc3, Tacstd2, Taf12, Taf1d, Taf9, Tagln2, Tal2, Tamm41, Tango2, Tank, Tap1, Tapbpl, Tars1, Tat, Tatdn2, Tbc1d1, Tbc1d2, Tbc1d7, Tbcb, Tbl2, Tbl3, Tbrg1, Tbx4, Tbxas1, Tc2n, Tceal8, Tceal9, Tcf19, Tcf23, Tchh, Tcirg1, Tcp1, Tcstv3, Tdrd7, Tead3, Tead4, Tecrl, Tent4a, Tent5a, Tes, Tex30, Tfdp1, Tff1, Tfg, Tfpi, Tfpi2, Tgfbi, Tgfbr2, Tgfbrap1, Tgm1, Tgm2, Tgoln1, Thbs1, Thbs4 (PMID 25554681)
- Themis2, Thg1l, Thoc6, Thop1, Thyn1, Ticrr, Tifa, Timeless, Timm10, Timm10b, Timm17a, Timm23, Timm50, Timm8a1, Timm9, Timp4, Tinagl1, Tipin, Tirap, Tjp3, Tlcd1, Tlcd3a, Tlcd3b, Tlcd4, Tlk2, Tlr1, Tlr13, Tlr2, Tlr3, Tlr4, Tlr6, Tlr7, Tm7sf2, Tma16, Tmc5, Tmc7, Tmco4, Tmed2, Tmed5, Tmed9, Slc38a12, Tmem106a, Tmem120a, Tmem126a, Tmem128, Tmem139, Tmem140, Tmem147, Tmem14c, Tmem167, Tmem171, Tmem176a, Tmem176b, Tmem181a, Tmem184c, Tmem185b, Tmem208, Tmem213, Tmem214, Tmem238, Tmem242, Tmem243, Tmem248, Tmem252, Tmem258, Tmem263, Cdc50a, Tmem33, Tmem37, Tmem39a, Tmem40, Tmem43, Tmem45a, Tmem54, Tmem70, Tmem79, Tmem82, Tmem88, Tmprss4, Tmtc3, Tnc, Tnfaip2, Tnfaip3, Tnfaip6, Tnfaip8l1, Tnfrsf10b, Tnfrsf11a, Tnfrsf12a, Tnfrsf17, Tnfrsf18, Tnfrsf1a, Tnfrsf1b, Tnfrsf23, Tnfrsf26, Tnfrsf9, Tnfsf11, Tnfsf13b, Tnfsf14, Tnfsf18, Tnfsf8, Tnfsf9, Tnik, Tnip1, Tnip3, Tnks2, Tnnt3, Tnpo1, Tnpo3, Tollip, Tomm20, Tomm40, Tonsl, Topbp1, Tor1aip1, Tor1aip2, Tor2a, Tor3a, Tpd52, Tpd52l2, Tpm1, Tpm2, Tpm4, Tpmt, Traf2, Trafd1, Traip, Trak2, Tram1, Trappc1, Trappc13, Trappc5, Trappc6b, Trarg1, Trem2, Trem3, Treml2, Trex1, Trib1, Trim14, Trim16, Trim21, Trim3, Trim30a, Trim30d, Trim47, Trip13, Trmt10a, Trmt10c, Trmt6, Trmt61a (PMID 25554681)
- Trp53, Trp63, Trpv6, Tsen2, Tshz2, Tspan11, Tspan5, Tspan9, Tspo, Tsr1, Ttc27, Ttc39b, Ttc39c, Ttc9, Ttf2, Ttll12, Ttll7, Ttpal, Tuba1a, Tuba1b, Tuba1c, Tuba4a, Tuba8, Tubb2a, Tubb2a-ps2, Tubb3, Tubb4a, Tubb5, Tubb6, Tube1, Tubg1, Tubgcp4, Tufm, Tuft1, Tvp23a, Txndc9, Txnl4a, Txnrd1, Tyms-ps, Tyrobp, U2af1, U2af2, Uba1, Ubd, Ube2a, Ube2c, Ube2d3, Ube2f, Ube2g2, Ube2i, Ube2j1, Ube2j2, Ube2l3, Ube2l6, Ube2m, Ube2n, Ube2s, Ube2v2, Ube3c, Ubfd1, Ubiad1, Ubl4a, Ubqln1, Ubtd1, Ubxn8, Uchl1, Uchl4, Uchl5, Uck2, Ufd1, Ufm1, Ufsp1, Ugdh, Uhrf1, Ulbp1, Umps, Upk3bl, Upp1, Uqcrq, Urb2, Usp14, Usp18, Usp3, Usp39, Utp20, Utp23, Utp4, Uxs1, Uxt, Vac14, Vamp3, Vav1, Vav3, Vcam1, Vcan, Vcpkmt, Vegfc, Vill, Vkorc1l1, Vma21, Vmn1r65, Vmp1, Vnn3, Vps37a, Vrk2, Vsig1, Vsig4, Vsig8, Vta1, Vwf, Wapl, Wars1, Wdr1, Wdr12, Wdr18, Wdr20, Wdr36, Wdr4, Wdr43, Wdr46, Wdr55, Wdr74, Wdr75, Wdr77, Wfdc12, Wfdc17, Wfdc18, Wfdc6b, Wfs1, Wipf3, Wipi2, Wsb2, Xaf1, Xbp1, Xcl1, Xdh, Xpnpep1, Xpo5, Xrcc6, Yars2, Ybx3, Yif1a, Yipf5, Yrdc, Ywhag, Ywhaz, Zbp1, Zbtb34, Zbtb46, Zbtb7b (PMID 25554681)
- Zc3h12a, Zc3h12d, Zc3hav1, Zcchc2, Zdhhc12, Zdhhc13, Zdhhc21, Zdhhc24, Zdhhc5, Zdhhc6, Zfp185, Zfp207, Zfp319, Zfp423, Zfp429, Zfp51, Zfp52, Zfp593, Zfp672, Zfp809, Zfpm1, Zmynd15, Zmynd19, Znfx1, Znhit3, Znrd2, Zranb3, Zscan22, Zswim6, Zwilch, Zwint (PMID 25554681)
- Abca1, Abcd4, Abhd1, Abhd15, Ablim3, Acaa1a, Acadl, Acadm, Acat1, Acnat2, Aco2, Acot12, Acp3, Acsm3, Actl6a, Adam11, Adam23, Adamts15, Adgrf5, Adhfe1, Adk, Aebp2, Ahctf1, Aig1, Alg10, Alg12, Alox15, Alpk1, Als2cl, Amn1, Amy2a5, Ang2, Ankrd2, Ankrd40, Ap3m1, Ap5b1, Apcs, Apmap, Apoa4, Aqp4, Arfgap3, Arglu1, Arhgef10l, Arl13b, Arl15, Arl4a, Arsg, Art4, Arv1, Asap2, Asl, Atf5, Atg16l2, Atl2, Atox1, Atp11a, Atp2a2, Atp5f1b, Atp5mg, Atr, Atrn, Auh, B3galt1, Baat, Bace1, Bad, Bag3, Bbs10, Bbs9, Bcap29, Bcas3, Bcl6, Bco1, Bet1, Bet1l, Bltp3b, Bmi1, Bnip3, Braf, C1qtnf1, C3, C5ar2, C8a, Cacna1s, Cadm4, Cadps2, Calml4, Camk2b, Cars2, Caskin2, Catsper2, Ccar1, Ccdc117, Ccdc120, Ccdc134, Ccdc166, Ccdc47, Ccl21a, Ccl6, Ccn2, Ccno, Ccp110, Ccr8, Cd300e, Cd36, Cd38, Cd4, Cd93, Cdc123, Cdc34, Cdip1, Cdk20, Cel, Cela2a, Cela3b, Celf2, Celsr1, Cenpx, Cerkl, Cfh, Chac1, Chchd6, Chi3l1, Chil3, Chp1, Chpf2, Chpt1, Chrdl2, Chrna2, Chst13, Ciapin1, Cidea, Cidec, Cirbp, Ckm, Ckmt2, Clca1, Cldn1, Clec14a, Clec1b, Clec4n, Clint1, Clk1, Clk2, Clp1, Clps, Clpx, Clstn3, Cntnap1, Coa6 (PMID 25620056)
- Coq8b, Cox6a2, Cox7a2l, Cox8b, Cpa1, Cpa2, Cpb1, Cpb2, Cpox, Cpt1a, Cpt1b, Cpt2, Cr2, Crat, Crcp, Creb3l2, Crip2, Crk, Crls1, Crybb3, Crybg3, Ctla2a, Ctla2b, Ctrb1, Ctrl, Cyb561, Cyp26b1, Cyp2c67, Cyp2c68, Cyp2d26, Cyp2d34, Cyp2d9, Cyp4a12a, Cyp4a12b, Cyp4a31, D5Ertd579e, D9Wsu90e, Dact2, Dap, Dcdc2c, Ddc, Ddhd2, Ddi2, Ddit4, Ddx19b, Ddx28, Def8, Dek, Dennd2b, Det1, Dkk3, Dlst, Dmac2l, Dnajb9, Dnajc12, Dnajc3, Dnmt3b, Dntt, Dop1b, Dph3, Dstn, Dvl2, Ear1, Ear10, Ear12, Ear2, Ech1, Eci2, Edem3, Efna1, Ei24, Eif1ad, Eif2b4, Eif3e, Eif3j1, Eif4ebp3, Eif4g3, Ell, Elmod3, Eme2, Epb41, Epm2aip1, Eppk1, Ercc3, Ermp1, Ero1b, Erp27, Etfbkmt, Etfrf1, Extl1, Fabp2, Fabp3, Fam110d, Fam13b, Fam167b, Fam187b, Fam222a, Fam3a, Fas, Fbxo31, Fbxo36, Ffar4, Fga, Fgf21, Fh1, Fhad1, Ficd, Flad1, Flot1, Flot2, Fmo3, Foxa3, Foxred1, Fpgs, Fpr1, Frat1, Fut1, Fxr1, G0s2, Gal3st1, Galnt15, Galnt18, Galnt2, Gan, Garem1, Garin5a, Gas2l1, Gas6, Gata6, Gde1, Gdf10, Gfod2, Gfpt1, Gfra1, Gimap9, Ginm1, Glyctk, Glyr1, Gnas, Gnat2, Gnl2, Golga5, Golim4, Golt1a, Gp2, Gpat3, Gpatch11, Gpr108, Gprasp1, Gprc5a, Gpt2 (PMID 25620056)
- Gpx3, Gpx6, Grhl1, Grhpr, Gskip, Gtf2a2, Gtf2e1, Gtf2h3, Gtf2ird1, Gt(ROSA)26Sor, Gucy2c, Gucy2d, H2-Aa, H2bc21, H4c17, H4c3, H6pd, Hacd3, Hacl1, Hdc, Hddc2, Hgsnat, Hilpda, Hnrnpa1, Hnrnpa2b1, Hnrnpul1, Hook1, Hp, Hprt1, Hrc, Hsd17b10, Hsp90b1, Hspa2, Hyou1, Ice2, Id1, Id2, Id3, Idh3g, Ifitm1, Igdcc4, Igsf11, Ik, Ikbke, Ikbkg, Il27, Inca1, Insc, Insig2, Invs, Ipmk, Irgq, Iscu, Itih4, Kcnq1ot1, Kcnt2, Kctd15, Kdm4a, Kif5b, Kiss1, Krt73, Krt79, Krtap20-2, Krtap6-5, Ktn1, Lad1, Lamb3, Lars1, Lcat, Leap2, Lenep, Leng9, Lepr, Leprotl1, Lig3, Lig4, Lingo4, Lmnb2, Lmo4, Loricrin, Lpgat1, Lratd2, Lrfn3, Lrig1, Lrp1, Lrp8os1, Lrrc28, Lrrc75a, Lsm6, Lurap1l, Ly6d, Lysmd3, Lyve1, Lyz2, Mageh1, Mal2, Malat1, Map1lc3b, Map2k7, Map3k1, Map3k14, Map3k6, Map3k7, Map7, Map7d1, Marveld2, Masp1, Matr3, Mb, Mb21d2, Mbl2, Mcfd2, Mcrip2, Med14, Meiob, Slc60a1, Mgll, Mgst1, Mical2, Mid1, Miga2, Miox, Mitf, Mmadhc, Mmd, Mmgt2, Mmp7, Morf4l1, Morn3, Mpv17l, Mpzl1, Mrps26, Mthfd1l, Mtmr4, Mtus2, Mustn1, Myh1, Myh2, Myh4, Myh7, Myh8, Myh9, Myl1, Myl3, Mylip, Myom2, Myom3, Napb, Nat10, Nat8 (PMID 25620056)
- Nat8f2, Nat8f5, Nckipsd, Nedd4l, Nemf, Net1, Neu3, Nfxl1, Nipsnap2, Nkiras1, Nodal, Nop53, Nos1ap, Nr1i2, Nrbp2, Nrp1, Nucks1, Nudt4, Nup210, Odad3, Optn, Or1o2, Or2b7, Or4c35, Or5m3b, Orc3, Ormdl3, Oscar, Osgin2, Otud6b, Pabpc1, Pabpn1, Paqr9, Pbx3, Pcgf6, Pdhx, Pdia5, Pdk4, Pdp1, Pex11a, Pex3, Pfkfb2, Pgam2, Phf10, Pi16, Pid1, Piga, Pla2g12a, Plcg2, Pld1, Plin4, Plin5, Pllp, Pls3, Plscr1, Plxnc1, Pnkd, Pnlip, Pnliprp1, Pnpla6, Pnrc1, Ppib, Ppm1l, Ppp1r3b, Ppp1r3c, Ppp2r1b, Ppp2r5e, Pros1, Prox1, Prss2, Prtn3, Psmd4, Psmd9, Pspc1, Pxmp4, Qrsl1, Qsox1, R3hcc1l, Rab11fip4, Rab30, Rab4a, Rab7, Rabl3, Rad54l2, Raf1, Ranbp2, Rarres1, Rasl11b, Rbbp6, Rbfox2, Rbm10, Rbm12b1, Rbm4, Rbmx, Rbpms, Reep4, Reg1, Rhbdd2, Ric8a, Rint1, Rn4.5s, Rnase2a, Rnaseh2b, Rnf185, Rnf217, Rorc, Rp9, Rpain, Rpap2, Rpap3, Rpn1, Rps15a, Rps18, Rps6, Rpusd3, Rsph4a, Rtn4rl1, Rtp3, S1pr5, Scara5, Scgb1a1, Scrn3, Scyl2, Sdhaf1, Sdsl, Sebox, Sec22c, Sec23b, Secisbp2, Sel1l, Selenos, Sema3f, Sema4b, Serbp1, Serpina11, Serpina3i, Serpina5, Setd1b, Sftpc, Sgsh, Shb, Shld2, Siglech, Skap2, Skil, Slc10a2, Slc13a5, Slc17a1, Slc17a9, Slc22a5 (PMID 25620056)
- Slc25a12, Slc25a15, Slc25a33, Slc30a10, Slc30a5, Slc33a1, Slc35b3, Slc37a1, Slc37a4, Slc39a7, Slc3a1, Slc43a3, Slc49a4, Slc51b, Slc6a9, Slc9a6, Sln, Smim13, Smoc1, Smpd3, Smyd4, Snx10, Snx11, Sowahb, Sowahc, Sox18, Sox6os, Sparcl1, Sphk2, Spns2, Spryd3, Srms, Srp54c, Ssbp4, Ssx2ip, St3gal4, St3gal5, St8sia3, Stap2, Stimate, Strbp, Stt3b, Stx5a, Stxbp3, Sult1e1, Sult2a1, Swsap1, Sybu, Sycn, Syne4, Synj2, Syvn1, Tab2, Tacc2, Tapt1, Tardbp, Tax1bp1, Tbc1d8b, Tbl1xr1, Tcap, Tceal5, Tcta, Tfrc, Tgfbr1, Thbd, Tmed3, Tmed4, Tmem170, Cdc50b, Tmem38b, Tmem41a, Tmem50b, Tmem62, Tmem87b, Tmprss2, Tmx4, Tnfrsf11b, Tnfsf12, Tnip2, Tnnc2, Tnni2, Tns1, Tnxb, Tor1a, Tpi1, Trappc11, Treh, Trim13, Trim2, Trim39, Trip4, Trp53inp2, Trub2, Try4, Try5, Tsc22d3, Tspan4, Tspyl4, Tstd1, Ttn, Tubd1, Tug1, Twf1, Txlng, Txndc11, Ubb, Ube4b, Ublcp1, Ubxn2a, Ubxn2b, Ufl1, Uggt1, Unc79, Upf2, Urad, Uso1, Vapb, Vasn, Vmo1, Vps37b, Vtn, Vwa3b, Vwa8, Wdr45b, Wipi1, Wnt5b, Wsb1, Wwp1, Xlr4a, Xlr4b, Ypel2, Ythdc2, Zbtb16, Zbtb5, Zc3h13, Zcchc7, Zfp329, Zfp64, Zfp746, Zfp750, Zfp784, Zfp810, Zfp937, Zfp940, Zg16, Zkscan3, Zrsr2-ps1 (PMID 25620056)
- Adra2a, Ahsp, Ccna1, Cfp, Chia1, Chil3, Chil4, Ckmt1, Clca1, Corin, Crocc2, Cxcl17, Ern2, F10, Fcrl2, H2-Ab1, H2-DMb1, H2-M2, Mgl2, Morn5, Muc5ac, Pglyrp1, Prr29, Retnla, Sprr2a3, Wfdc3 (PMID 27106021)
- Ccdc54, Foxo1, Ighg3, Mir122, Mir27a, Mir27b, Mir324, Mir497, Mir6239, Myl6b, Pdgfrb, Pparg, Sly, Ssty1, Topors (PMID 25926378)
- Capg, Cd72, Dmpk, Mtnr1b, Pcdha2, Rnf183, Septin8, Sharpin, Tbrg4, Tpp1, Vdr (PMID 31978390)
- Ccl2, Icam1, Il13, Il17a, Il1b, Il33, Il4, Il5, Itga4, Myd88, Tnf (PMID 22293422)
- Chuk, Ikbkb, Mir221 (PMID 30081225)
- Col1a1, Col1a2, Fn1 (PMID 25510677)
- Il10, Nqo1 (PMID 17660506)
- Il6, Spp1 (PMID 25216247)
- Mmp8, Timp1 (PMID 24664304)
- Pdgfa, Pdgfb (PMID 26091108)
- Alox5 (PMID 39688681)
- Nos2 (PMID 32068018)
- Pik3cg (PMID 29112861)
- Tgfb1 (PMID 26048651)

Nanotubes, Carbon results in decreased expression of mRNA:
- Aamdc, Aard, Aasdh, Aass, Abca1, Abca3, Abca5, Abca8a, Abca8b, Abcb1a, Abcc9, Abcg1, Abhd14a, Abhd14b, Abhd4, Abi3bp, Ablim1, ABP1, Abtb1, Acaa1a, Acaa2, Acacb, Acad12, Acadm, Acbd4, Acer2, Acin1, Ackr4, Acot1, Acox2, Acox3, Acoxl, Acrbp, Acsl1, Acsm1, Acss1, Acss2, Actc1, Acvr2b, Acvrl1, Adam22, Adam28, Adamdec1, Adamts1, Adamts10, Adamts8, Adamtsl1, Adamtsl5, Adcy5, Adcy7, Adcy8, Adcy9, Add3, Adgra3, Adgre4, Adgre5, Adgrg6, Adgrl1, Adgrl3, Adh1, Adh7, Adi1, Adrb1, Adrb3, Afap1l1, Aftph, Agap1, Agap3, Agbl2, Agmo, Ago1, Ago2, Ago4, Agpat1, Agr2, Agr3, Agrp, Ahr, Ak1, Ak3, Ak7, Ak8, Akap13, Akap14, Akap7, Akap8, Akap8l, Akap9, Akr1b10, Akr1b7, Akr1e1, Akt3, Aktip, Alas1, Alas2, Alcam, Aldh1a1, Aldh3a1, Aldh3b1, Aldh4a1, Aldh6a1, Aldh7a1, Alg6, Alox12, Alox5, Als2cl, Amhr2, Amn1, Amph, Amy1, Amz1, Angpt1, Angpt2, Angptl7, Ankra2, Ankrd12, Ankrd13d, Ankrd16, Ankrd44, Ankrd50, Ankrd65, Anks1, Ankzf1, Anp32a, Anpep, Antxr1, Antxr2, Anxa11, Anxa8, Aoc2, Aox1, Aox3, Ap3m2, Ap3s2, Apbb3, Aph1b, Apln, Aplnr, Aplp2, Apoa2, Apoe, Apol10b, Apold1, App, Appl2, Aptx, Aqp1, Araf, Arap2, Arap3 (PMID 25554681)
